DPH6 (ATP binding domain 4)
Signalling relations curated in SPIKE. Organism: Homo sapiens.

- Upstream: MYC activates (+) DPH6 by transcription regulation. MYC putative target genes [Zeller 2006, PMID 17093053]